UTP14A: pathway-derived functional interactions
Reactome functional interaction network. Organism: Homo sapiens.

- UTP14A is acted on by [activation, catalysis] EXOSC10, EXOSC5, MTREX, XRN2.
- UTP14A is acted on by [activation, same complex, shared input] FCF1, HEATR1, NOL11, NOL6, RPS14, RPS2, RPS6, RPS7, RPS9, RRP36, RRP7A, UTP15, UTP18, UTP4, WDR43, WDR75.
- UTP14A is acted on by [activation] BOP1, FTSJ3, NCL, NIP7, NOL12, RBM28, RPS11, RPS13, RPS15A, RPS16, RPS23, RPS24, RPS27, RPS27L, RPS28, RPS3A, RPS5, RPS8, RRP1.
- UTP14A is acted on by [catalysis] C1D, EXOSC1, EXOSC2, EXOSC3, EXOSC4, EXOSC6, EXOSC7, EXOSC8, EXOSC9, MPHOSPH6.
- UTP14A is functionally linked, without direction, to [same complex] BMS1, DCAF13, DDX47, DDX49, DDX52, DHX37, EMG1, FBL, IMP3, IMP4, KRR1, MPHOSPH10, NOC4L, NOP14, NOP56, NOP58, PDCD11, PWP2, RCL1, RRP9, SNU13, TBL3, UTP11, UTP20, UTP25, UTP3, UTP6, WDR3, WDR36, WDR46.